Altered, Ca2+-calmodulin activated signal transduction
Key event 1243, AOP-Wiki

Level of organisation: Cellular
Component: process binding (GO:0005488), object calcium ion (CHEBI:39124), action abnormal
Component: process signaling (GO:0023052), object calmodulin (PR:000004978), action abnormal
Component: process calmodulin binding (GO:0005516), object calcium ion (CHEBI:39124), action abnormal
Upstream events: Increase, Mitochondrial dysfunction; Desensitization, Nicotinic acetylcholine receptor
Downstream events: Impairment, Learning and memory

Part of:
- Nicotinic acetylcholine receptor activation contributes to abnormal foraging and leads to colony death/failure 1 (AOP 77, as key event)
- Nicotinic acetylcholine receptor activation contributes to abnormal foraging and leads to colony loss/failure (AOP 87, as key event)
- Nicotinic acetylcholine receptor activation contributes to abnormal foraging and leads to colony loss/failure via abnormal role change within caste (AOP 88, as key event)
- Nicotinic acetylcholine receptor activation followed by desensitization contributes to abnormal foraging and directly leads to colony loss/failure (AOP 89, as key event)

How it works:
Text from LaLone et al. (2017) Weight of evidence evaluation of a network of adverse outcome pathways linking activaiton of the nicotinic acetylcholine receptor in honey bees to colony death. Science of the Total Environment 584-585, 751-775:
"Some neuronal nAChR subunit combinations are highly permeable
to Ca2+, which acts as a messenger relaying extracellular information
to intracellular regions and to the nucleus (Uteshev, 2012). Upon influx
of Ca2+ into neurons via nAChR, Ca2+ binds to calmodulin (CaM). This
complex either activates adenylyl cyclase (AC) to catalyze the conversion
of ATP to 3′5′-adenosine monophosphate (cAMP),which then activates
PKA, or interacts with Ca2+-CaM kinase II (CaMKII) (e.g.,
Dajas-Bailador andWonnacott, 2004; Sweatt, 2001). Regardless of signaling
through PKA or CaMKII, both kinases activate the phosphorylation
cascade via extracellular signal-related protein kinase/mitogenactivated
protein kinase (ERK/MAPK), stimulating transcription of
cAMP response element (CRE) binding protein (CREB) mediated
genes (Impey et al., 1999). In neurons, these signaling cascades lead to
the production of proteins that direct synaptic plasticity (i.e., changes
in synaptic strength in response to signaling activity),which is essential
to learning and memory."

How it is measured or detected:
Text from Table 2 in LaLone et al. (2017) Weight of evidence evaluation of a network of adverse outcome pathways linking activaiton of the nicotinic acetylcholine receptor in honey bees to colony death. Science of the Total Environment 584-585, 751-775:
"• Fluorescent Ca2+ imaging in cells expressing nAChR for evaluation of Ca2+ levels entering individual nAChR-mediated ion
channels
• Western blotting and kinase assays can be used to evaluate ERK1/2 phosphorylation and activity
• Activation of CREB/CRE transcription
• Pharmacological inhibition of pathway"

References:
LaLone, C.A., Villeneuve, D.L., Wu-Smart, J., Milsk, R.Y., Sappington, K., Garber, K.V., Housenger, J. and Ankley, G.T., 2017. Weight of evidence evaluation of a network of adverse outcome pathways linking activation of the nicotinic acetylcholine receptor in honey bees to colony death. STOTEN. 584-585, 751-775.
Uteshev, V.V., 2012. alpha7 nicotinic ACh receptors as a ligand-gated source of Ca(2+)
ions: the search for a Ca(2+) optimum. Adv. Exp. Med. Biol. 740, 603–638.
Dajas-Bailador, F., Wonnacott, S., 2004. Nicotinic acetylcholine receptors and the regulation
of neuronal signalling. Trends Pharmacol. Sci. 25 (6), 317–324.
Sweatt, J.D., 2001. The neuronalmap kinase cascade: a biochemical signal integration system
subserving synaptic plasticity and memory. J. Neurochem. 76, 1–10.
Impey, S., Obrietan, K., Storm, D.R., 1999. Making new connections: role of ERK/MAP kinase
signaling in neuronal plasticity. Neuron 23, 11–14.